Regulated entity: RNF26
Type: protein
Organism: Homo sapiens
Identifier: Q9BY78
Protein name: E3 ubiquitin-protein ligase RNF26

Curated causal relations that act on it:
- Ub:E2 (complex: E2 conjugating enzyme, Ubiquitin) up-regulates the activity of RNF26 by ubiquitination.
  Evidence (PMID 34199813; Homo sapiens): The ubiquitination process is mediated sequentially by three classes of enzymes consisting of a Ub-activating enzyme E1, a Ub-conjugating enzyme E2, and a Ub ligase E3. Ub is first activated by E1 in an adenosine 5′-triphosphate (ATP)-dependent manner t